Multiple potential metabolic pathways of selenite in Rhodococcus qingshengii PM1
Biodegradation of sodium selenite by a highly tolerant strain Rhodococcus qingshengii PM1: Biochemical characterization and comparative genome analysis. Zhiyong Wang, et al. Curr Res Microb Sci. 2025;9(NA). PMC12264630, F6

The multiple potential metabolic pathways of selenite in Rhodococcus qingshengii PM1. The sulfate transport system (CysAWTP) facilitates the uptake of Se(IV) from the extracellular environment into the cytoplasm. The pentose phosphate pathway is activated under selenium treatment, generating NADPH or NADH for selenium reduction. NADPH or NADH is then transported to sulfate reductase (CysNDCHIJ) to reduce Se(IV) to Se⁰. SeNPs produced in the cytoplasm are released into the extracellular space through cell lysis or the efflux ABC transporter. Se(IV) is reduced to Se⁰ through various enzymatic reductions, non-enzymatic reductions, or antioxidant enzymes. Non-enzymatic reduction of Se(IV) to Se⁰ involves agents like iron siderophores, glutathione, and sulfide. Iron-sulfur cluster biosynthesis genes (SufBCDSE) enhance the strain's selenium reduction capability
